Regulon: LmrA regulon
Organism: Bacillus amyloliquefaciens FZB42
Source: RegPrecise 3
Regulator type: Transcription factor
Regulation mode: repressor
Size: 2 genes in 1 operons
Method: comparative genomics reconstruction; positions are relative to the first gene's start codon
Biological process: Multidrug resistance
Effector: Quercetin; Fisetin; Catechin
Regulator family: TetR
Regulator locus tag: RBAM_002990
Regulog: LmrA - Bacillales

Regulated operons:
Operon lmrA-lmrB
  Site: AATAGACCAGTCACTA at -55 (score 5.2)
  lmrA (RBAM_002990): Transcriptional repressor of multidrug resistance regulon, TetR family
  lmrB (RBAM_002980): Lincomycin resistant protein
